Relations of Homo sapiens LINC00639 in Comparative Toxicogenomics Database, through Pathway Commons

LINC00639 is affected by sodium arsenite [PMID 34032870].